Caption: Graphical summary of the proposed mechanistic responses of Nannochloropsis to dark anoxic incubation at 37 ℃. A The major catabolic processes occurring in cells that are deprived of light and oxygen. Red crosses and dashed arrows represent catabolic pathways that are not available under dark anoxic conditions. B Progressive physiological and biochemical effects of dark anoxic stress
Paper: Metabolic changes and biochemical degradation during dark anoxic incubation of Nannochloropsis: implications for low-energy microalgal cell rupture. Bhagya Yatipanthalawa, et al. Bioprocess Biosyst Eng. 2025 Jun 9;48(8). PMC12234632, F6
Pathway figure: Graphical summary of the proposed mechanistic responses of Nannochloropsis to dark anoxic incubation at 37 ℃
